Reaction: 2 Reduced ferredoxin I + NADP(+) = 2 Oxidized ferredoxin I + NADPH
Not balanced or not checked.
Compounds:
- Reduced ferredoxin I (MNXM168992; sabiorkM:29593)
- NADP(+) (MNXM5; chebi:58349), C21H25N7O17P3, charge -3, SMILES NC(=O)C1=CC=C[N+]([C@@H]2O[C@H](COP(=O)([O-])OP(=O)([O-])OC[C@H]3O[C@@H](N4C=NC5=C4N=CN=C5N)[C@H](OP(=O)([O-])[O-])[C@@H]3O)[C@@H](O)[C@H]2O)=C1
- Oxidized ferredoxin I (MNXM53146; sabiorkM:29592), C15H20N2O4, charge 0, SMILES CCC(CC)C(O)=NC1=C(N=C(C)O)C=CC(C(=O)O)=C1
- NADPH (MNXM738702; chebi:57783), C21H26N7O17P3, charge -4, SMILES NC(=O)C1=CN([C@@H]2O[C@H](COP(=O)([O-])OP(=O)([O-])OC[C@H]3O[C@@H](N4C=NC5=C4N=CN=C5N)[C@H](OP(=O)([O-])[O-])[C@@H]3O)[C@@H](O)[C@H]2O)C=CC1

The same reaction in each source database:
- SABIO-RK: H+ + NADPH + 2 Oxidized ferredoxin I = NADP+ + 2 Reduced ferredoxin I

Names: ferredoxin--NADP(+) reductase
EC numbers: 1.18.1.2 (ferredoxin--NADP(+) reductase)
Source identifiers: SABIO-RK 13892
MetaNetX MNXR132436
